MNXR149742: 12(S)-HPETE hydroxymutase

Reaction: (10R)-hydroxy-(11S,12S)-epoxy-(5Z,8Z,14Z)-eicosatrienoate = (12S)-hydroperoxy-(5Z,8Z,10E,14Z)-eicosatetraenoate
Mass and charge balanced.
Compounds:
- (10R)-hydroxy-(11S,12S)-epoxy-(5Z,8Z,14Z)-eicosatrienoate (MNXM1364171; chebi:75234), C20H31O4, charge -1, SMILES CCCCC/C=C\C[C@@H]1O[C@H]1[C@H](O)/C=C\C/C=C\CCCC(=O)[O-]
- (12S)-hydroperoxy-(5Z,8Z,10E,14Z)-eicosatetraenoate (MNXM1368929; chebi:57444), C20H31O4, charge -1, SMILES CCCCC/C=C\C[C@@H](/C=C/C=C\C/C=C\CCCC(=O)[O-])OO
EC numbers: 5.4.4.7 (hydroperoxy icosatetraenoate isomerase)

The same reaction in each source database:
- KEGG R07040 (12(S)-HPETE hydroxymutase): 12(S)-HPETE <=> Hepoxilin B3
- MetaCyc RXN-14951: (12S)-HpETE => (5Z,8Z,14Z)-(10R,11S,12S)-10-hydroxy-11,12-epoxyicosa-5,8,14-trienoate
- Rhea 37951: (12S)-hydroperoxy-(5Z,8Z,10E,14Z)-eicosatetraenoate = (10R)-hydroxy-(11S,12S)-epoxy-(5Z,8Z,14Z)-eicosatrienoate
- ModelSEED rxn47482: 12(S)-HPETE = (5Z,8Z,14Z)-(10R,11S,12S)-10-hydroxy-11,12-epoxyicosa-5,8,14-trienoate
